MNXR112649: R09212

Reaction: Benzo[a]pyrene-trans-11,12-dihydrodiol (MNXM10786) = 11,12-Dihydroxybenzo[a]pyrene (MNXM9660)
Not balanced or not checked.
Compounds:
- Benzo[a]pyrene-trans-11,12-dihydrodiol (MNXM10786; chebi:81636), C20H14O2, charge 0, SMILES O[C@@H]1C2=C3C(=CC=C2)C=CC2=CC4=C(C=CC=C4)C(=C23)[C@H]1O
- 11,12-Dihydroxybenzo[a]pyrene (MNXM9660; chebi:81631), C20H12O2, charge 0, SMILES OC1=C2C=CC=C3C=CC4=CC5=C(C=CC=C5)C(=C1O)C4=C32
EC numbers: 1.3.-.-

The same reaction in each source database:
- KEGG R09212: Benzo[a]pyrene-trans-11,12-dihydrodiol <=> 11,12-Dihydroxybenzo[a]pyrene
- ModelSEED rxn16074 (R09212): Benzo[a]pyrene-trans-11,12-dihydrodiol = 2 H+ + 11,12-Dihydroxybenzo[a]pyrene
